Coenzyme A biosynthesis in Methanopyrus kandleri (strain AV19 / DSM 6324 / JCM 9639 / NBRC 100938)

Class: Cofactor biosynthesis

Member: GTP-dependent dephospho-CoA kinase, gene MK1453, UniProt Q8TVD9, EC 2.7.1.237
  3'-dephospho-CoA + GTP = GDP + CoA + H(+) [RHEA:61156]
  Evidence for the pathway: by sequence model
Member: Phosphopantetheine adenylyltransferase, gene coaD (MK1504), UniProt Q8TGY4, EC 2.7.7.3
  (R)-4'-phosphopantetheine + ATP + H(+) = 3'-dephospho-CoA + diphosphate [RHEA:19801]
  Location: Cytoplasm
  Function: Reversibly transfers an adenylyl group from ATP to 4'-phosphopantetheine, yielding dephospho-CoA (dPCoA) and pyrophosphate.
  Evidence for the pathway: by sequence model
Member: Probable L-tyrosine/L-aspartate decarboxylase, gene mfnA (MK1500), UniProt Q8TV92, EC 4.1.1.11, 4.1.1.25
  L-tyrosine + H(+) = tyramine + CO2 [RHEA:14345]
  L-aspartate + H(+) = beta-alanine + CO2 [RHEA:19497]
  Cofactors: pyridoxal 5'-phosphate
  Evidence for the pathway: by sequence model
